paricalcitol
Rattus norvegicus, Comparative Toxicogenomics Database, MeSH C084656

Paricalcitol results in decreased expression of protein modified form:
- Prkca (PMID 21565836)

Paricalcitol results in decreased phosphorylation of protein:
- Smad2 (PMID 17513326)

Paricalcitol results in decreased expression of mRNA:
- Tgfb1 (PMID 17513326)

Paricalcitol results in decreased expression of protein:
- Tgfb1 (PMID 17513326)

Paricalcitol results in increased expression of mRNA:
- Tnfsf11 (PMID 17352647)

Paricalcitol results in increased expression of protein:
- Tnfsf11 (PMID 17352647)

Interactions in context:
- [paricalcitol co-treated with Enalapril] results in decreased expression of CCL2 protein (PMID 17513326)
- paricalcitol inhibits the reaction [EDN1 protein results in increased expression of NPPA mRNA] (PMID 21565836)
- paricalcitol inhibits the reaction [EDN1 protein results in increased expression of PRKCA protein modified form] (PMID 21565836)
- paricalcitol inhibits the reaction [Phenylephrine results in increased expression of NPPA mRNA] (PMID 21565836)
- paricalcitol inhibits the reaction [Phenylephrine results in increased expression of PRKCA protein modified form] (PMID 21565836)
- Enalapril promotes the reaction [paricalcitol results in decreased phosphorylation of SMAD2 protein] (PMID 17513326)
- Enalapril promotes the reaction [paricalcitol results in decreased expression of TGFB1 mRNA] (PMID 17513326)
- Enalapril promotes the reaction [paricalcitol results in decreased expression of TGFB1 protein] (PMID 17513326)
- paricalcitol inhibits the reaction [Doxorubicin results in increased expression of TNF protein] (PMID 32812453)

Effects on cell and tissue processes:
- paricalcitol inhibits the reaction [[Doxorubicin affects creatinine metabolic process] which results in increased abundance of Creatinine], in Serum (PMID 32812453)
- paricalcitol inhibits the reaction [[Doxorubicin affects nitric oxide metabolic process] which results in increased abundance of Nitric Oxide], in Kidney (PMID 32812453)
- paricalcitol inhibits the reaction [[Doxorubicin affects renal system process] which results in decreased uptake of Technetium Tc 99m Dimercaptosuccinic Acid], in Kidney (PMID 32812453)
